Oxytetracycline
Mytilus galloprovincialis, Comparative Toxicogenomics Database, MeSH D010118

Oxytetracycline results in increased expression of mRNA:
- CAT, GST, HSP27 (PMID 26067465)

Oxytetracycline results in decreased activity of protein:
- GST (PMID 26067465)
